# 12alpha-Fluoro-11beta,17beta-dihydroxyandrost-4-en-3-one
KEGG compound C15164

[Properties]
* Formula: C19H27FO3
* Exact mass: 322.1944
* Mol weight: 322.41

[Cross-references]
* PubChem: 17396161
* ChEBI: 79682
* J-GLOBAL: J2.793.221E
